Pathway: L-arginine biosynthesis
Organism: Nitrobacter hamburgensis (strain DSM 10229 / NCIMB 13809 / X14)

Class: Amino-acid biosynthesis

Sub-pathway: L-arginine from L-ornithine and carbamoyl phosphate
Step 1 of 3: Ornithine carbamoyltransferase, gene argF (Nham_0643), UniProt Q1QQG6, EC 2.1.3.3
  carbamoyl phosphate + L-ornithine = L-citrulline + phosphate + H(+) [RHEA:19513]
  Location: Cytoplasm
  Evidence for the pathway: by sequence model
Step 2 of 3: Argininosuccinate synthase, gene argG (Nham_3623), UniProt Q1QHE6, EC 6.3.4.5
  L-citrulline + L-aspartate + ATP = 2-(N(omega)-L-arginino)succinate + AMP + diphosphate + H(+) [RHEA:10932]
  Location: Cytoplasm
  Evidence for the pathway: by sequence model
Step 3 of 3: Argininosuccinate lyase, gene argH (Nham_3477), UniProt Q1QHU1, EC 4.3.2.1
  2-(N(omega)-L-arginino)succinate = fumarate + L-arginine [RHEA:24020]
  Location: Cytoplasm
  Evidence for the pathway: by sequence model

Sub-pathway: N(2)-acetyl-L-ornithine from L-glutamate
Step 2 of 4: Acetylglutamate kinase, gene argB (Nham_3700), UniProt Q1QH71, EC 2.7.2.8
  N-acetyl-L-glutamate + ATP = N-acetyl-L-glutamyl 5-phosphate + ADP [RHEA:14629]
  Location: Cytoplasm
  Evidence for the pathway: by sequence model
